Indomethacin
organism not stated, Comparative Toxicogenomics Database, MeSH D007213

Indomethacin results in decreased activity of protein:
- AKR1C3 (PMID 19007764)
- EDN1 (PMID 7507780)
- PTGS1 (PMID 11376495)
- PTGS2 (PMID 10388637)

Indomethacin results in increased expression of protein:
- ACAN (PMID 11950021)

Indomethacin results in decreased expression of protein:
- IL6 (PMID 11950021)

Indomethacin results in increased activity of protein:
- PTGDR2 (PMID 21916510)

Interactions in context:
- Indomethacin inhibits the reaction [ABCC1 protein results in increased transport of Eugenol] (PMID 21284934)
- Indomethacin inhibits the reaction [ABCC1 protein results in increased transport of Leukotriene C4] (PMID 21284934)
- Indomethacin inhibits the reaction [[KNG1 protein modified form binds to and results in increased activity of BDKRB2 protein] which results in increased abundance of Calcium] (PMID 22554775)
- Indomethacin inhibits the reaction [IL1B results in increased expression of IL6 protein] (PMID 11950021)
- Indomethacin inhibits the reaction [TNF protein results in decreased expression of NFKBIA protein] (PMID 10480951)
- Indomethacin inhibits the reaction [NPY protein affects the abundance of Potassium] (PMID 10737671)

Effects on cell and tissue processes:
- [Caffeine co-treated with Indomethacin] results in decreased apoptotic DNA fragmentation, in Pulmonary Alveoli, Macrophages (PMID 15164313)
- Indomethacin promotes the reaction [[Ro 31-8220 co-treated with IL1B protein] results in increased apoptotic process], in Cartilage, Chondrocytes, Cells, Cultured (PMID 18054255)
- Dinoprostone inhibits the reaction [Indomethacin results in decreased cell population proliferation], in Epidermis, Cells (PMID 8712370)
- Indomethacin inhibits the reaction [Caffeine results in decreased cell population proliferation], in Pulmonary Alveoli, Macrophages (PMID 15164313)
- Indomethacin inhibits the reaction [[Chenodeoxycholic Acid results in increased abundance of Dinoprostone] which results in decreased cell population proliferation], in Dermis, Fibroblasts (PMID 16687473)
- Indomethacin inhibits the reaction [[Chenodeoxycholic Acid results in increased expression of PTGS2 protein] which results in decreased cell population proliferation], in Dermis, Fibroblasts (PMID 16687473)
- Indomethacin results in decreased cell population proliferation, in Epidermis, Cells (PMID 8712370)
- Indomethacin results in decreased phospholipase A2 activity (PMID 18381687)
- Indomethacin results in decreased platelet aggregation (PMID 2109726)
- Indomethacin results in decreased prostaglandin biosynthetic process (PMID 2109726)
- Indomethacin results in increased regulation of blood pressure, in Cardiovascular System (PMID 14727996)
- [Indomethacin co-treated with AGT protein] results in decreased renal sodium excretion, in Urinary Tract (PMID 2352361)
- Indomethacin inhibits the reaction [NPPA protein results in increased renal sodium excretion], in Kidney (PMID 9258207)
- Indomethacin inhibits the reaction [AGT protein results in increased vasoconstriction], in Kidney, Blood Vessels (PMID 12021577)
- Indomethacin inhibits the reaction [EDN1 protein results in increased vasoconstriction], in Coronary Vessels (PMID 8377844)
- Indomethacin inhibits the reaction [EDN1 protein results in increased vasoconstriction], in Kidney, Blood Vessels (PMID 12021577)
- Indomethacin promotes the reaction [EDN1 protein results in increased vasoconstriction], in Heart (PMID 1696650)
- Indomethacin results in increased vasoconstriction, in Brain, Blood Vessels (PMID 8460068)
- Indomethacin results in increased vasoconstriction, in Kidney, Blood Vessels (PMID 8460068)
- Indomethacin results in increased vasoconstriction, in Intestines, Blood Vessels (PMID 8460068)
- Indomethacin results in increased vasoconstriction, in Cerebral Cortex, Blood Vessels (PMID 15752400)
- Indomethacin inhibits the reaction [[15-Hydroxy-11 alpha,9 alpha-(epoxymethano)prosta-5,13-dienoic Acid co-treated with EDN1 protein] results in increased vasodilation], in Lung, Blood Vessels (PMID 8864526)
- Indomethacin inhibits the reaction [KNG1 protein results in increased vasodilation], in Muscle, Skeletal, Blood Vessels (PMID 1321188)
